Automatic matches of the figure's words to Homo sapiens gene names (unchecked): LIMK1, DSTN, PRKACB, PRKACA, CFL2, PRKACG, PRKAR1A, CFL1, PRKAR2A, PRKAR2B, PRKAR1B

Caption: Sleep deprivation increases PDE4A5 protein levels that cause a reduction in cAMP levels and attenuation of the PKA-LIMK signaling pathway, which results in a reduction in the phosphorylation of cofilin. Dephosphorylated cofilin can lead to spine loss. Suppressing PDE4A5 function through viral expression of a catalytically inactive PDE4A5 prevents alterations in LIMK and cofilin signaling as well as the cognitive impairments caused by sleep deprivation. Likewise, attenuating cofilin activity through viral expression of a catalytically inactive form of cofilin prevents the loss of dendritic spines, impairments in synaptic plasticity, and memory deficits associated with sleep loss. Proteins whose function is reduced after sleep deprivation are shown in blue. Proteins whose function is promoted by sleep deprivation are shown in red.DOI: http://dx.doi.org/10.7554/eLife.13424.022
Paper: Sleep deprivation causes memory deficits by negatively impacting neuronal connectivity in hippocampal area CA1. Robbert Havekes, et al. eLife. 2016;5:e13424. PMC4996653, F6
Pathway figure: Impact of sleep deprivation on hippocampal spine dynamics
